OR9A2 (olfactory receptor, family 9, subfamily A, member 2)
Signalling relations curated in SPIKE. Organism: Homo sapiens.

Member of: Olfactory receptors-F9 (family)